RHEA:40619: tridodecanoylglycerol + H2O = 2,3-didodecanoyl-sn-glycerol + dodecanoate + H(+)

Left side:
- tridodecanoylglycerol [trilaurin]: CHEBI:77389; formula C39H74O6, charge 0; SMILES CCCCCCCCCCCC(=O)OCC(COC(=O)CCCCCCCCCCC)OC(=O)CCCCCCCCCCC
- H2O [water]: CHEBI:15377; formula H2O, charge 0; SMILES O
Right side:
- 2,3-didodecanoyl-sn-glycerol: CHEBI:77390; formula C27H52O5, charge 0; SMILES CCCCCCCCCCCC(=O)OC[C@@H](CO)OC(=O)CCCCCCCCCCC
- dodecanoate: CHEBI:18262; formula C12H23O2, charge -1; SMILES CCCCCCCCCCCC(=O)[O-]
- H(+) [hydron]: CHEBI:15378; formula H, charge 1; SMILES [H+]
Reaction SMILES (left to right): CCCCCCCCCCCC(=O)OCC(COC(=O)CCCCCCCCCCC)OC(=O)CCCCCCCCCCC.[H]O[H]>>CCCCCCCCCCCC(=O)OC[C@@H](CO)OC(=O)CCCCCCCCCCC.CCCCCCCCCCCC(=O)[O-].[H+]
Status: approved, chemically balanced.
Specific form of: a triacyl-sn-glycerol + H2O = a 2,3-diacyl-sn-glycerol + a fatty acid + H(+) (RHEA:38499)

Literature: PMID:7078358
